KEGG pathway: Nitrotoluene degradation

38 reactions in ModelSEED biochemistry, ordered through shared intermediates.

1. rxn07804 | R08014 | 2 NADPH + 2 H+ + Trinitrotoluene => H2O + 2 NADP + 4-Hydroxylamino-2,6-dinitrotoluene | EC 1.-.-.-
2. rxn07805 | R08015 | 2 NADPH + 2 H+ + 4-Hydroxylamino-2,6-dinitrotoluene => H2O + 2 NADP + 2,4-Dihydroxylamino-6-nitrotoluene | EC 1.7.1.-
3. rxn07806 | R08016 | NADPH + H+ + 2,4-Dihydroxylamino-6-nitrotoluene => H2O + NADP + 4-Amino-2-hydroxylamino-6-nitrotoluene | EC 1.7.1.-
4. rxn07839 | R08049 | 4-Amino-2-hydroxylamino-6-nitrotoluene <=> 2,4-Diamino-6-nitrotoluene
5. rxn07817 | R08027 | 2,4-Diamino-6-nitrotoluene <=> 2,4,6-Triaminotoluene
6. rxn07825 | R08035 | 2,4,6-Triaminotoluene => 2,4-Diamino-6-hydroxylaminotoluene | EC 1.8.99.3
7. rxn07807 | R08017 | 2 NADH + 2 H+ + Trinitrotoluene => H2O + 2 NAD + 4-Hydroxylamino-2,6-dinitrotoluene | EC 1.-.-.-
8. rxn07808 | R08018 | NADH + H+ + 4-Hydroxylamino-2,6-dinitrotoluene => H2O + NAD + 4-Amino-2,6-dinitrotoluene | EC 1.7.1.-
9. rxn07836 | R08046 | 3 NADH + 3 H+ + 4-Amino-2,6-dinitrotoluene => 2 H2O + 3 NAD + 2,4-Diamino-6-nitrotoluene | EC 1.7.1.-
10. rxn07824 | R08034 | 2,4-Diamino-6-nitrotoluene <=> 2,4-Diamino-6-hydroxylaminotoluene | EC 1.12.99.6, 1.2.7.1, 1.2.99.2
11. rxn07831 | R08041 | p-Cresol => 2-Methylphloroglucinol
12. rxn07832 | R08042 | 2 NADH + 2 H+ + Trinitrotoluene => H2O + 2 NAD + 2-Hydroxylamino-4,6-dinitrotoluene | EC 1.-.-.-
13. rxn07833 | R08043 | NADH + H+ + 2-Hydroxylamino-4,6-dinitrotoluene => H2O + NAD + 2-Amino-4,6-dinitrotoluene | EC 1.7.1.-
14. rxn07823 | R08033 | 2-Amino-4,6-dinitrotoluene <=> 2-Amino-4-nitrotoluene
15. rxn16092 | R09230 | 3 NADH + 3 H+ + 2-Amino-4-nitrotoluene => 2 H2O + 3 NAD + 2,4-Diaminotoluene | EC 1.7.1.-
16. rxn16093 | R09231 | 3 NADH + 3 H+ + 2,4-DNT => 2 H2O + 3 NAD + 2-Amino-4-nitrotoluene | EC 1.7.1.-
17. rxn16102 | R09240 | 3 NADPH + 3 H+ + 2-Amino-4-nitrotoluene => 2 H2O + 3 NADP + 2,4-Diaminotoluene | EC 1.7.1.-
18. rxn16094 | R09232 | 3 NADH + 3 H+ + 2,4-DNT => 2 H2O + 3 NAD + 4-Amino-2-nitrotoluene | EC 1.7.1.-
19. rxn16097 | R09235 | 3 NADH + 3 H+ + 4-Amino-2-nitrotoluene => 2 H2O + 3 NAD + 2,4-Diaminotoluene | EC 1.7.1.-
20. rxn16095 | R09233 | NADH + O2 + H+ + 2,4-DNT => NAD + Nitrite + 4-Methyl-5-nitrocatechol | EC 1.14.12.-, 1.14.12.24
21. rxn16096 | R09234 | NADPH + O2 + 4-Methyl-5-nitrocatechol => H2O + NADP + Nitrite + 2-Hydroxy-5-methylquinone | EC 1.13.12.-
22. rxn16098 | R09236 | NADH + 2 H+ + 2-Hydroxy-5-methylquinone <=> NAD + 2,4,5-Trihydroxytoluene | EC 1.1.1.-
23. rxn16099 | R09237 | O2 + 2,4,5-Trihydroxytoluene => H+ + cis,cis-2,4-Dihydroxy-5-methyl-6-oxo-2,4-hexadienoate | EC 1.13.11.-
24. rxn16100 | R09238 | H2O + cis,cis-2,4-Dihydroxy-5-methyl-6-oxo-2,4-hexadienoate => Pyruvate + H+ + (S)-Methylmalonate semialdehyde | EC 3.7.1.-
25. rxn16103 | R09241 | 3 NADPH + 3 H+ + 2,4-DNT => 2 H2O + 3 NADP + 2-Amino-4-nitrotoluene | EC 1.7.1.-
26. rxn16104 | R09242 | 3 NADPH + 3 H+ + 2,4-DNT => 2 H2O + 3 NADP + 4-Amino-2-nitrotoluene | EC 1.7.1.-
27. rxn16105 | R09243 | 3 NADPH + 3 H+ + 4-Amino-2-nitrotoluene => 2 H2O + 3 NADP + 2,4-Diaminotoluene | EC 1.7.1.-
28. rxn07809 | R08019 | NADPH + H+ + 4-Hydroxylamino-2,6-dinitrotoluene => H2O + NADP + 4-Amino-2,6-dinitrotoluene | EC 1.7.1.-
29. rxn07837 | R08047 | 2 NADH + 2 H+ + 4-Amino-2,6-dinitrotoluene => H2O + 2 NAD + 4-Amino-2-hydroxylamino-6-nitrotoluene | EC 1.7.1.-
30. rxn07820 | R08030 | 2,6-Diamino-4-nitrotoluene <=> 2,4,6-Triaminotoluene
31. rxn07830 | R08040 | 2,4,6-Triaminotoluene => 2-Methylphloroglucinol
32. rxn07826 | acetyl-CoA:2,4-diamino-6-nitrotoluene N-acetyltransferase | Acetyl-CoA + 2,4-Diamino-6-nitrotoluene <=> CoA + 4-Acetamido-2-amino-6-nitrotoluene | EC 2.3.1.5; dG'0 -7.1 +/- 0.8 kcal/mol (eQuilibrator)
33. rxn07834 | R08044 | 3 NADH + 3 H+ + 2-Amino-4,6-dinitrotoluene => 2 H2O + 3 NAD + 2,6-Diamino-4-nitrotoluene | EC 1.7.1.-
34. rxn07835 | R08045 | 3 NADH + 3 H+ + 2-Amino-4,6-dinitrotoluene => 2 H2O + 3 NAD + 2,4-Diamino-6-nitrotoluene | EC 1.7.1.-
35. rxn07838 | R08048 | 2,4-Dihydroxylamino-6-nitrotoluene <=> 4-Amino-6-hydroxylamino-3-methyl-2-nitrophenol
36. rxn11690 | R08020 | O2 + 4 4-Hydroxylamino-2,6-dinitrotoluene => 4 H2O + 2 2,2',6,6'-Tetranitro-4,4'-azoxytoluene
37. rxn11691 | R08037 | O2 + 2 4-Hydroxylamino-2,6-dinitrotoluene + 2 2-Hydroxylamino-4,6-dinitrotoluene => 4 H2O + 2 2,4',6,6'-Tetranitro-2',4-azoxytoluene
38. rxn11692 | R08038 | O2 + 4 2-Hydroxylamino-4,6-dinitrotoluene => 4 H2O + 2 4,4',6,6'-Tetranitro-2,2'-azoxytoluene